Pathway figure: Transcriptomic Profile of New Gene Markers Encoding Proteins Responsible for Structure of Porcine Ovarian Granulosa Cells
Paper: Transcriptomic Profile of New Gene Markers Encoding Proteins Responsible for Structure of Porcine Ovarian Granulosa Cells. Jakub Kulus, et al. Biology (Basel). 2021 Nov;10(11):1214. PMC8615192, F6
Automatic matches of the figure's words to Homo sapiens gene names (unchecked): INS, INSR, C2, CYC1, PTEN, NLK, SKP2, MDM2, CDK2, A2ML1, BOK, KLF2, ATG12, ATM, AIR
Automatic matches of the figure's words to Mus musculus gene names (unchecked): Insr, C2, Meta, Cycl, Cyc1, Pten, Nlk, te, Skp2, Mdm2, Cdk2, Bok, Klf2, Atg12, Atm, cla

Caption: FOXO signaling pathway, KEGG pathway. KEGG, Kyoto Encyclopedia of Genes and Genomes. Copyright permission obtained.
